bacillaene polyketide synthase PksL/BaeL
KEGG ortholog K13612
Symbol: pksL, baeL

Functional classification:
* KEGG Orthology (KO) > Brite Hierarchies > Protein families: metabolism > Lipid biosynthesis proteins
* KEGG Orthology (KO) > Brite Hierarchies > Protein families: metabolism > Polyketide biosynthesis proteins
* Lipid biosynthesis proteins > Polyketide synthase > Modular PKS
* Polyketide biosynthesis proteins > Polyketide synthase (PKS) > Modular type I PKS > trans-AT PKS > Bacillanene hybrid PKS-NRPS

Genes in model organisms:
* Bacillus subtilis subsp. subtilis 168: pksL

Cross-references:
* COG: COG3321 COG1028

References:
* Straight PD et al. A singular enzymatic megacomplex from Bacillus subtilis. Proc Natl Acad Sci U S A 104:305-10 (2007) doi:10.1073/pnas.0609073103
* Butcher RA et al. The identification of bacillaene, the product of the PksX megacomplex in Bacillus subtilis. Proc Natl Acad Sci U S A 104:1506-9 (2007) doi:10.1073/pnas.0610503104
* Chen XH et al. Structural and functional characterization of three polyketide synthase gene clusters in Bacillus amyloliquefaciens FZB 42. J Bacteriol 188:4024-36 (2006) doi:10.1128/JB.00052-06
